Phytochemical-mediated modulation of apoptotic pathways and synergy with venetoclax in AML: The figure highlights the mechanisms by which triptolide (TPL), parthenolide (PTL), and quercetin sensitize AML cells to apoptosis
Phytochemicals in overcoming venetoclax resistance in acute myeloid leukemia: mechanistic insights and therapeutic potential. Suresh Prajapati, et al. Ann Hematol. 2025 Nov 7;104(11). PMC12672737, F3

Phytochemical-mediated modulation of apoptotic pathways and synergy with venetoclax in AML: The figure highlights the mechanisms by which triptolide (TPL), parthenolide (PTL), and quercetin sensitize AML cells to apoptosis. TPL downregulates MCL-1 and disrupts BCL2 function; PTL inhibits the NF-κB pathway through TNFR-mediated oxidative stress and IκB degradation; quercetin targets multiple survival pathways including PIK3CA/AKT1/mTOR, MAPK/MAPK1, and JAK-STAT, while promoting autophagy and caspase-3 activation. Combination therapies show enhanced apoptosis: PTL with ABT-263/199 demonstrates synergistic cytotoxicity in vitro and in vivo; TPL with venetoclax facilitates cytochrome c (Cyt C) release and caspase activation; and quercetin with venetoclax enhances mitochondrial apoptotic signaling, PARP1 activation, and cell death, highlighting their potential in overcoming venetoclax resistance
